A KEGG ortholog group

## Functional classification
  KEGG Orthology (KO) > Not Included in Pathway or Brite > Unclassified: metabolism > Enzymes with EC numbers
  Enzymes > 2. Transferases > 2.4  Glycosyltransferases > 2.4.1  Hexosyltransferases > 2.4.1.268  this ortholog

This ortholog is glucosylglycerate synthase.
KEGG ortholog K21349
Symbol: ggs
EC: 2.4.1.268

## Cross-references
  COG: COG0463
  CAZy: GT81

## References
  Fernandes C et al. Two alternative pathways for the synthesis of the rare compatible solute mannosylglucosylglycerate in Petrotoga mobilis. J Bacteriol 192:1624-33 (2010) PMID:20061481
